2-methyladeninyl adenosylcobamide biosynthesis from adenosylcobinamide-GDP (MetaCyc pathway)

3 reactions in ModelSEED biochemistry, ordered through shared intermediates.

1. Nicotinate ribonucleotide + 2-methyladenine <=> H+ + Niacin + 2-methyladenine ribotide phosphate
  unnamed reaction, rxn45902
2. Adenosylcobinamide-GDP + 2-methyladenine ribotide phosphate <=> H+ + GMP + Coalpha-[alpha-(2-methyladenin-9-yl)]-Cobeta-adenosylcobamide 5'-phosphate
  unnamed reaction, rxn47436
3. H2O + Coalpha-[alpha-(2-methyladenin-9-yl)]-Cobeta-adenosylcobamide 5'-phosphate <=> Phosphate + Coalpha-[alpha-(2-methyladenin-7-yl)]-Cobeta-adenosylcobamide
  unnamed reaction, rxn45519

Classes: Adenosylcobamide Biosynthesis; Cobamide de novo Biosynthesis; Cobamide Biosynthesis; Vitamin Biosynthesis; Cofactor, Prosthetic Group, Electron Carrier, and Vitamin Biosynthesis